microRNA: hsa-miR-8053
Species: Mus musculus
Database: miRTarBase
Content: experimentally tested microRNA to target interactions; genes are those of the organism named

Weak evidence from HITS-CLIP聽, PMID 24038734 (1):
- Plcg2 (phospholipase C, gamma 2)
